# PKD2L1
Organism: Homo sapiens
Identifier: Q9P0L9
Protein name: Polycystin-2-like protein 1

Regulation collected from pathway and interaction resources:
1. CAMK2A (Calcium/calmodulin-dependent protein kinase type II subunit alpha) inhibits PKD2L1 [SIGNOR; PMID 37193065]
2. PRKACA (cAMP-dependent protein kinase catalytic subunit alpha) activates PKD2L1 [PhosphoSite, SIGNOR; PMID 29230552]
3. Signalling regulators without a cited paper, each activates PKD2L1: ACTN1 [Wang]
4. Signalling regulators without a cited paper, each inhibits PKD2L1: POLG [Wang]
5. AR (Androgen receptor) regulates transcription of PKD2L1 [HTRIdb; PMID 20610535]
6. Phosphorylation at Thr591 by CAMK2A [SIGNOR; PMID 37193065]
7. Phosphorylation at Ser682 by PRKACA [PhosphoSite, SIGNOR; PMID 29230552]
8. Phosphorylation at Ser685 by PRKACA [PhosphoSite, SIGNOR; PMID 29230552]
9. Phosphorylation at Ser686 by PRKACA [PhosphoSite, SIGNOR; PMID 29230552]
10. Binding partners, no direction known: TNNI3 [HPRD, Lit-BM-17; PMID 12809519]

Intercellular roles and location: cell surface, extracellular, intracellular, ion channel, peripheral, plasma membrane, transmembrane, transporter